Curated chemical-gene interactions, Comparative Toxicogenomics Database
Organism: Homo sapiens

The compound results in increased expression of mRNA:
- HSPA5, PGF, VEGFA (PMID 38748041)
- ACOX1, CPT1A (PMID 30611848)
- PPARG (PMID 28853159)

The compound results in increased splicing of mRNA:
- FLT1, XBP1 (PMID 38748041)

The compound results in decreased expression of protein:
- PPARG (PMID 28853159)

The compound results in increased activity of protein:
- TRPV1 (PMID 31096838)

Interactions in context:
- the compound affects the reaction [3-(2-hydroxy-4-(1,1-dimethylheptyl)phenyl)-4-(3-hydroxypropyl)cyclohexanol binds to CNR2 protein] (PMID 22971837)
- the compound inhibits the reaction [CYP2J2 protein results in increased metabolism of anandamide] (PMID 29689453)
- CYP2J2 protein results in increased metabolism of the compound (PMID 29689453)
- 4-methylumbelliferone 8-carbaldehyde inhibits the reaction [the compound results in increased splicing of FLT1 mRNA] (PMID 38748041)
- [capsazepine co-treated with the compound] results in increased splicing of FLT1 mRNA (PMID 38748041)
- capsazepine inhibits the reaction [the compound results in increased expression of HSPA5 mRNA] (PMID 38748041)
- 4-methylumbelliferone 8-carbaldehyde inhibits the reaction [the compound results in increased expression of PGF mRNA] (PMID 38748041)
- the compound binds to and results in increased activity of PPARA protein (PMID 30611848)
- the compound binds to and results in increased activity of PPARG protein (PMID 30611848)
- [the compound results in increased activity of TRPV1 protein] which results in increased uptake of Calcium (PMID 31096838)
- 4-methylumbelliferone 8-carbaldehyde inhibits the reaction [the compound results in increased expression of VEGFA mRNA] (PMID 38748041)
- capsazepine inhibits the reaction [the compound results in increased expression of VEGFA mRNA] (PMID 38748041)

Effects on cell and tissue processes:
- [the compound results in increased activity of TRPV1 protein] which results in increased calcium ion import, in HEK293 Cells (PMID 31096838)
- [[the compound results in increased activity of TRPV1 protein] which results in increased calcium ion import] which results in increased uptake of Calcium, in HEK293 Cells (PMID 31096838)
- [the compound results in decreased cellular response to amyloid-beta] which results in decreased cell death, in Neurons, Cell Line, Tumor (PMID 31104297)
- [[the compound results in decreased cellular response to amyloid-beta] which results in decreased cell death] which results in increased degradation of APP protein, in Neurons, Cell Line, Tumor (PMID 31104297)
- the compound results in decreased cellular metabolic process, in Trophoblasts, Cell Line, Transformed (PMID 38748041)
- the compound results in decreased cellular response to amyloid-beta, in Neurons, Cell Line, Tumor (PMID 31104297)
- [the compound affects mitotic cell cycle process] which results in increased G0 to G1 transition, in Trophoblasts, Cell Line, Transformed (PMID 38748041)
- the compound affects mitotic cell cycle process, in Trophoblasts, Cell Line, Transformed (PMID 38748041)
- [the compound affects mitotic cell cycle process] which results in decreased mitotic S phase, in Trophoblasts, Cell Line, Transformed (PMID 38748041)
- Acetylcysteine inhibits the reaction [the compound affects regulation of mitochondrial membrane potential], in Trophoblasts, Cell Line, Transformed, Mitochondria (PMID 38748041)
- the compound affects regulation of mitochondrial membrane potential, in Trophoblasts, Cell Line, Transformed, Mitochondria (PMID 38748041)
- capsazepine promotes the reaction [the compound affects regulation of mitochondrial membrane potential], in Trophoblasts, Cell Line, Transformed, Mitochondria (PMID 38748041)
- the compound results in decreased tube formation, in Trophoblasts, Cell Line, Transformed (PMID 38748041)

Compound: cannabigerol (MeSH C037036)
